# ADRA2B-ARF1 complex

Organism: Homo sapiens
Source: CORUM
Cell line: HEK293 cells
Purification: coimmunoprecipitation
Reference: PMID 22025613

This study demonstrated that ARF1 interacts with a unique ditryptophan motif located in the third intracellular loop (ICL3) of alpha-2B-adrenergic receptor (alpha-2B-AR) and modulates ERK1/2 activation by alpha-2B-AR. These data suggest a pathway in which alpha-2B-AR activates ERK1/2 via the small GTPase ARF1. These data also provide evidence implying an important role for ARF1 in the activation of the MAPK signaling pathway (PMID: 22025613).

Subunits (2):
- ADRA2B (adrenoceptor alpha 2B): Alpha-2B adrenergic receptor
- ARF1 (ARF GTPase 1): ADP-ribosylation factor 1

Functions: G protein-coupled receptor signaling pathway; regulation of ERK1 and ERK2 cascade; adrenergic receptor signaling pathway
